Pathway figure: Interleukin 27 Signaling in Rheumatoid Arthritis Patients: Good or Evil?
Paper: Interleukin 27 Signaling in Rheumatoid Arthritis Patients: Good or Evil?. Liang Han, et al. Front Immunol. 2021;12:787252. PMC8764250, F3
Automatic matches of the figure's words to Homo sapiens gene names (unchecked): ICAM1, JAK1, TYK2, STAT1, GATA3, CD4

Caption: Interleukin-27 (IL-27) promotes CD4+ T helper type 1 (Th1) cell differentiation and inhibits Th2 and Th17 cell development in CD4+ T cells. IL-27 promotes Th1 development via multiple signaling pathways. In CD4+ T cells, IL-27 binds to IL-27 receptor and activates Janus tyrosine kinase 1 (JAK1), JAK2, and tyrosine kinase 2 (TYK2). Subsequently, phosphorylated signal transducer and activator of transcription 1 (STAT1) activates T-bet, and this drives naive CD4+ T cell to skew toward Th1 cells. STAT1 phosphorylation also promotes Th1 development via leukocyte function-associated antigen 1 (LFA-1)/intercellular adhesion molecule 1 (ICAM-1) and extracellular signal-regulated kinase (ERK)1/2 signaling pathway. In addition, Th1 differentiation can be improved by the TYK2/MAPK/T-bet signaling pathway, which is STAT1 independent. STAT1 phosphorylation induced by IL-27 inhibits GATA-binding protein 3 (GATA-3) and orphan receptor gamma t (RORγt) via a STAT1-dependent manner, which blocks naive CD4+ T cell differentiate into Th2 and Th17. The figure was created with BioRender.com.
